# NECTIN1
Organism: Homo sapiens

Complexes listed under this subunit:
1. NECTIN1 x2 [PDB; PDB:4fmf, PDB:3alp]
2. PDZD11-nectin1 complex: NECTIN1, PDZD11 [CORUM; PMID 27044745]